Purine and Pyrimidine Biosynthesis in Saccharomyces cerevisiae
Subsystem of OptFlux repository model iMH805_775, a genome-scale metabolic model of Saccharomyces cerevisiae. It holds 66 reactions.

- ATP <=> cAMP + Diphosphate in the cytoplasm. adenylate cyclase (EC 4.6.1.1), no gene assigned.
- cAMP + H2O <=> AMP + H+ in the cytoplasm. 3',5'-cyclic-nucleotide phosphodiesterase (EC 3.1.4.17), no gene assigned.
- cAMP + H2O <=> AMP + H+ in the cytoplasm. 3',5'-cyclic-nucleotide phosphodiesterase (EC 3.1.4.17), no gene assigned.
- AMP + H+ + H2O <=> IMP + Ammonium in the cytoplasm. Adenosine monophosphate deaminase (EC 3.5.4.6), no gene assigned.
- L-Aspartate + GTP + IMP <=> N6-(1,2-Dicarboxyethyl)-AMP + GDP + 2 H+ + Phosphate in the cytoplasm. adenylosuccinate synthase (EC 6.3.4.4), no gene assigned.
- N6-(1,2-Dicarboxyethyl)-AMP <=> AMP + Fumarate in the cytoplasm. adenylsuccinate lyase (EC 4.3.2.2), no gene assigned.
- (S)-2-[5-Amino-1-(5-phospho-D-ribosyl)imidazole-4-carboxamido]succinate <=> 5-Amino-1-(5-Phospho-D-ribosyl)imidazole-4-carboxamide + Fumarate in the cytoplasm. adenylosuccinate lyase (EC 4.3.2.2), no gene assigned.
- 10-Formyltetrahydrofolate + 5-Amino-1-(5-Phospho-D-ribosyl)imidazole-4-carboxamide <=> 5-Formamido-1-(5-phospho-D-ribosyl)imidazole-4-carboxamide + 5,6,7,8-Tetrahydrofolate in the cytoplasm. phosphoribosylaminoimidazolecarboxamide formyltransferase (EC 2.1.2.3), no gene assigned.
- H2O + IMP <=> 5-Formamido-1-(5-phospho-D-ribosyl)imidazole-4-carboxamide in the cytoplasm. IMP cyclohydrolase (EC 2.1.2.3), no gene assigned.
- 10-Formyltetrahydrofolate + 5-Amino-1-(5-Phospho-D-ribosyl)imidazole-4-carboxamide <=> 5-Formamido-1-(5-phospho-D-ribosyl)imidazole-4-carboxamide + 5,6,7,8-Tetrahydrofolate in the cytoplasm. phosphoribosylaminoimidazolecarboxamide formyltransferase (EC 2.1.2.3), no gene assigned.
- H2O + IMP <=> 5-Formamido-1-(5-phospho-D-ribosyl)imidazole-4-carboxamide in the cytoplasm. IMP cyclohydrolase (EC 2.1.2.3), no gene assigned.
- 10-Formyltetrahydrofolate + N1-(5-Phospho-D-ribosyl)glycinamide <=> N2-Formyl-N1-(5-phospho-D-ribosyl)glycinamide + H+ + 5,6,7,8-Tetrahydrofolate in the cytoplasm. phosphoribosylglycinamide formyltransferase (EC 2.1.2.2), no gene assigned.
- ATP + N2-Formyl-N1-(5-phospho-D-ribosyl)glycinamide + L-Glutamine + H2O <=> ADP + 2-(Formamido)-N1-(5-phospho-D-ribosyl)acetamidine + L-Glutamate + H+ + Phosphate in the cytoplasm. phosphoribosylformylglycinamidine synthase (EC 6.3.5.3), no gene assigned.
- ATP + 2-(Formamido)-N1-(5-phospho-D-ribosyl)acetamidine <=> ADP + 5-amino-1-(5-phospho-D-ribosyl)imidazole + 2 H+ + Phosphate in the cytoplasm. phosphoribosylaminoimidazole synthase (EC 6.3.4.13), no gene assigned.
- 5-amino-1-(5-phospho-D-ribosyl)imidazole + CO2 <=> 5-amino-1-(5-phospho-D-ribosyl)imidazole-4-carboxylate + H+ in the cytoplasm. phosphoribosylaminoimidazole carboxylase (EC 4.1.1.21), no gene assigned.
- 5-amino-1-(5-phospho-D-ribosyl)imidazole-4-carboxylate + L-Aspartate + ATP <=> (S)-2-[5-Amino-1-(5-phospho-D-ribosyl)imidazole-4-carboxamido]succinate + ADP + H+ + Phosphate in the cytoplasm. phosphoribosylaminoimidazolesuccinocarboxamide synthase (EC 6.3.2.6), no gene assigned.
- ATP + L-Glutamine + H2O + UTP <=> ADP + CTP + L-Glutamate + 2 H+ + Phosphate in the cytoplasm. CTP synthase (glutamine) (EC 6.3.4.2), no gene assigned.
- ATP + Ammonium + UTP <=> ADP + CTP + 2 H+ + Phosphate in the cytoplasm. CTP synthase (NH3) (EC 6.3.4.2), no gene assigned.
- ATP + Ammonium + UTP <=> ADP + CTP + 2 H+ + Phosphate in the cytoplasm. CTP synthase (NH3) (EC 6.3.4.2), no gene assigned.
- ATP + L-Glutamine + H2O + UTP <=> ADP + CTP + L-Glutamate + 2 H+ + Phosphate in the cytoplasm. CTP synthase (glutamine) (EC 6.3.4.2), no gene assigned.
- L-Glutamine + H2O + 5-Phospho-alpha-D-ribose 1-diphosphate <=> L-Glutamate + Diphosphate + 5-Phospho-beta-D-ribosylamine in the cytoplasm. glutamine phosphoribosyldiphosphate amidotransferase (EC 2.4.2.14), no gene assigned.
- ATP + L-Glutamine + H2O + Xanthosine 5'-phosphate <=> AMP + L-Glutamate + GMP + 2 H+ + Diphosphate in the cytoplasm. GMP synthase (EC 6.3.5.2), no gene assigned.
- ATP + GMP <=> ADP + GDP in the cytoplasm. guanylate kinase (GMP:ATP) (EC 2.7.4.8), no gene assigned.
- dATP + GMP <=> dADP + GDP in the cytoplasm. guanylate kinase (GMP:dATP) (EC 2.7.4.8), no gene assigned.
- 3',5'-Cyclic GMP + H2O <=> GMP + H+ in the cytoplasm. 3',5'-cyclic-nucleotide phosphodiesterase (EC 3.1.4.17), no gene assigned.
- ATP + Glycine + 5-Phospho-beta-D-ribosylamine <=> ADP + N1-(5-Phospho-D-ribosyl)glycinamide + H+ + Phosphate in the cytoplasm. phosphoribosylglycinamide synthase (EC 6.3.4.13), no gene assigned.
- (S)-Dihydroorotate + Fumarate <=> Orotate + Succinate in the cytoplasm. Fumarate dependent DHORD (EC 1.3.3.1), no gene assigned. PMID 1409592.
- (S)-Dihydroorotate [cytoplasm] + Ubiquinone-6 [mitochondrion] <=> Orotate [cytoplasm] + Ubiquinol-6 [mitochondrion]. dihydoorotic acid (ubiquinone-6) (EC 1.3.3.1), no gene assigned.
- (S)-Dihydroorotate + O2 <=> Hydrogen peroxide + Orotate in the cytoplasm. dihydoorotic acid dehydrogenase (EC 1.3.3.1), no gene assigned.
- Orotidine 5'-phosphate + Diphosphate <=> Orotate + 5-Phospho-alpha-D-ribose 1-diphosphate in the cytoplasm. orotate phosphoribosyltransferase (EC 2.4.2.10), no gene assigned.
- Orotidine 5'-phosphate + Diphosphate <=> Orotate + 5-Phospho-alpha-D-ribose 1-diphosphate in the cytoplasm. orotate phosphoribosyltransferase (EC 2.4.2.10), no gene assigned.
- 5-Phospho-alpha-D-ribose 1-diphosphate + Uracil <=> Diphosphate + UMP in the cytoplasm. uracil phosphoribosyltransferase (EC 2.4.2.9), no gene assigned.
- H+ + Orotidine 5'-phosphate <=> CO2 + UMP in the cytoplasm. orotidine-5'-phosphate decarboxylase (EC 4.1.1.23), no gene assigned.
- ATP + Uridine <=> ADP + H+ + UMP in the cytoplasm. uridine kinase (ATP:Uridine) (EC 2.7.1.48), no gene assigned.
- GTP + Uridine <=> GDP + H+ + UMP in the cytoplasm. uridine kinase (GTP:Uridine) (EC 2.7.1.48), no gene assigned.
- H2O + IMP + NAD+ <=> H+ + NADH + Xanthosine 5'-phosphate in the cytoplasm. IMP dehydrogenase (EC 1.1.1.205), no gene assigned. PMID 12746440.
- H2O + IMP + NAD+ <=> H+ + NADH + Xanthosine 5'-phosphate in the cytoplasm. IMP dehydrogenase (EC 1.1.1.205), no gene assigned. PMID 12746440.
- H2O + IMP + NAD+ <=> H+ + NADH + Xanthosine 5'-phosphate in the cytoplasm. IMP dehydrogenase (EC 1.1.1.205), no gene assigned. PMID 12746440.
- 3',5'-Cyclic IMP + H2O <=> H+ + IMP in the cytoplasm. 3',5'-cyclic-nucleotide phosphodiesterase (EC 3.1.4.17), no gene assigned.
- L-Aspartate + Carbamoyl phosphate <=> N-Carbamoyl-L-aspartate + H+ + Phosphate in the cytoplasm. aspartate carbamoyltransferase (EC 6.3.5.5), no gene assigned.
- (S)-Dihydroorotate + H2O <=> N-Carbamoyl-L-aspartate + H+ in the cytoplasm. dihydroorotase (EC 3.5.2.3), no gene assigned. PMID 2897615.
- ADP + ATP + H+ <=> P1,P4-Bis(5'-adenosyl) tetraphosphate + Phosphate in the cytoplasm. ATP adenylyltransferase (EC 2.7.7.53), no gene assigned.
- P1,P4-Bis(5'-adenosyl) tetraphosphate + H2O <=> 2 ADP + 2 H+ in the cytoplasm. Ap4A hydrolase, no gene assigned.
- ADP + GTP + H+ <=> P1-(5'-adenosyl),P4-(5'-guanosyl) tetraphosphate + Phosphate in the cytoplasm. ATP adenylyltransferase (EC 2.7.7.53), no gene assigned.
- GDP + GTP + H+ <=> P1,P4-Bis(5'-guanosyl) tetraphosphate + Phosphate in the cytoplasm. ATP adenylyltransferase (EC 2.7.7.53), no gene assigned.
- Cytosine + H+ + H2O <=> Ammonium + Uracil in the cytoplasm. Cytosine deaminase (EC 3.5.4.1), no gene assigned.
- Deoxyuridine + Phosphate <=> 2-Deoxy-D-ribose 1-phosphate + Uracil in the cytoplasm. deoxyuridine phosphorylase (EC 2.4.2.1), no gene assigned.
- Phosphate + Thymidine <=> 2-Deoxy-D-ribose 1-phosphate + Thymine in the cytoplasm. thymidine phosphorylase (EC 2.4.2.1), no gene assigned.
- alpha-D-Ribose 5-phosphate + Uracil <=> H2O + Pseudouridine 5'-phosphate in the cytoplasm. yUMP synthetase, no gene assigned.
- alpha-D-Ribose 5-phosphate + Uracil <=> H2O + Pseudouridine 5'-phosphate in the cytoplasm. yUMP synthetase, no gene assigned.
- alpha-D-Ribose 5-phosphate + Uracil <=> H2O + Pseudouridine 5'-phosphate in the cytoplasm. yUMP synthetase, no gene assigned.
- alpha-D-Ribose 5-phosphate + Uracil <=> H2O + Pseudouridine 5'-phosphate in the cytoplasm. yUMP synthetase, no gene assigned.
- Cytidine + H+ + H2O <=> Ammonium + Uridine in the cytoplasm. cytidine deaminase (EC 3.5.4.5), no gene assigned.
- dCMP + H+ + H2O <=> dUMP + Ammonium in the cytoplasm. dCMP deaminase (EC 3.5.4.12), no gene assigned.
- ATP + Deoxyuridine <=> ADP + dUMP + H+ in the cytoplasm. deoxyuridine kinase (ATP:Deoxyuridine), no gene assigned.
- dUTP + H2O <=> dUMP + H+ + Diphosphate in the cytoplasm. dUTP diphosphatase (EC 3.6.1.23), no gene assigned.
- dUMP + 5,10-Methylenetetrahydrofolate <=> 7,8-Dihydrofolate + dTMP in the cytoplasm. thymidylate synthase (EC 2.1.1.45), no gene assigned.
- ATP + Thymidine <=> ADP + dTMP + H+ in the cytoplasm. thymidine kinase (ATP:thymidine), no gene assigned.
- ATP + dGMP <=> ADP + dGDP in the cytoplasm. deoxyguanylate kinase (dGMP:ATP) (EC 2.7.4.8), no gene assigned.
- 3',5'-Cyclic dAMP + H2O <=> dAMP + H+ in the cytoplasm. 3',5'-cyclic-nucleotide phosphodiesterase (EC 3.1.4.17), no gene assigned.
- 3',5'-Cyclic CMP + H2O <=> CMP + H+ in the cytoplasm. 3',5'-cyclic-nucleotide phosphodiesterase (EC 3.1.4.17), no gene assigned.
- H+ + NADPH + Oxidized thioredoxin <=> NADP+ + Reduced thioredoxin in the cytoplasm. thioredoxin reductase (NADPH) (EC 1.8.1.9), no gene assigned.
- H+ + NADPH + Oxidized thioredoxin <=> NADP+ + Reduced thioredoxin in the cytoplasm. thioredoxin reductase (NADPH) (EC 1.8.1.9), no gene assigned.
- H+ + NADPH + Oxidized thioredoxin <=> NADP+ + Reduced thioredoxin in the cytoplasm. thioredoxin reductase (NADPH) (EC 1.8.1.9), no gene assigned.
- H+ + NADPH + Oxidized thioredoxin <=> NADP+ + Reduced thioredoxin in the mitochondrion. thioredoxin reductase (NADPH) (EC 1.8.1.7), no gene assigned. PMID 15701801.
- H+ + NADPH + Oxidized thioredoxin <=> NADP+ + Reduced thioredoxin in the mitochondrion. thioredoxin reductase (NADPH) (EC 1.8.1.9), no gene assigned. PMID 15701801.